A biochemical reaction

## Equation
7-Mercaptoheptanoylthreonine + ATP <=> Coenzyme B + ADP

## Compounds
ATP (C00002, C10H16N5O13P3)
ADP (C00008, C10H15N5O10P2)
Coenzyme B (C04628, C11H22NO7PS)
7-Mercaptoheptanoylthreonine (C16594, C11H21NO4S)

## Substrate-product pairs
ATP / ADP (RC00002)
Coenzyme B / 7-Mercaptoheptanoylthreonine (RC00428)

## Pathways
Methane metabolism (map00680)
Metabolic pathways (map01100)
Microbial metabolism in diverse environments (map01120)

The reaction described above: ATP:7-mercaptoheptanoylthreonine 3-phosphotransferase
KEGG reaction R08217

## Enzymes
(EC 2.7.1.-)

## Comment
enzyme not yet characterized

## References
Howell DM et al. Identification of enzymes homologous to isocitrate dehydrogenase that are involved in coenzyme B and leucine biosynthesis in methanoarchaea. J Bacteriol 182:5013-6 (2000) PMID:10940051
